Biochemical and physiological insights into TRH receptor-mediated signaling
Biochemical and physiological insights into TRH receptor-mediated signaling. Radka Trubacova, et al. Front Cell Dev Biol. 2022;10:981452. PMC9485831, F4

Schematic illustration of two distinct modes of regulation of MAPK cascades triggered by TRH receptor. Activity of ERK is controlled by both G protein and/or β-arrestin-mediated pathways. Activation of receptor molecule by an agonist can lead to different signalling outputs depending on the cell type and signalling molecule supply. Basically, (A) TRH signals through the canonical Gq/11α–PLCβ–PKC pathway which can directly activate the first protein kinase from the MAPK cascade (cRaf1). Activated ERK then translocate to the cell nucleus. TRH may possibly activate other G proteins (lighter part) and further regulates gene transcription or cell cycle progression by phosphorylation of transcription factors. (B) β-Arrestin (β-Arr1 and β-Arr2) terminates G protein signaling by desensitization of TRH-R. Simultaneously it can function as scaffold activating another pool of ERK kinase which, afterwards, phosphorylates different substrates. The figure was created by BioRender.

Candidate Homo sapiens genes, from OCR of the figure and alias matching: BRAF, SRC, TRH, GRB2, GRK2, GSK3B, CTNNB1
